SynGO synapse annotation of Adora1
Organism: Rattus norvegicus
Type: Gene Ontology causal activity model
Rationale: The location of the adenosine A1 receptor was assessed by pre-embedding immunoperoxidase and immunogold labelling. The A1 receptor was found in axons and axon terminals (Table1 and 2, Fig.2-6). Immunoreactivity was found on plasma membranes, but also on vesicles. An affinity purified polyclonal antiserum was raised against a synthetic rat peptide (aa309-326) in the C-terminus of the receptor. The specificity of the antibody was tested by Western Blot and IHC using wildtype and A1 KO mice (Fig.1).. Experimental description: Six adult male Sprague-Dawleyrats (200-250 g; Taconic Farms, Germantown, NY) weredeeply anesthetized by... The control experiments to test the antibody specificity were performed in mice.

Annotated activities:
1. activity of Adora1 [electron microscopy, immunodetection assay: PMID 16952160]
   occurs in: presynaptic membrane (part of medulla oblongata) [PMID 16952160]

Gene products: Adora1